MNXR136764: reaction in the MetaNetX namespace

Reaction: NADH + 2 H(+) + 13(1)-Oxo-Mg-protoporphyrin IX 13-monomethyl ester = NAD(+) + 13(1)-Hydroxy-Mg-protoporphyrin IX 13-monomethyl ester
Mass and charge balanced.
Compounds:
- NADH (MNXM10; chebi:57945), C21H27N7O14P2, charge -2, SMILES NC(=O)C1=CN([C@@H]2O[C@H](COP(=O)([O-])OP(=O)([O-])OC[C@H]3O[C@@H](N4C=NC5=C4N=CN=C5N)[C@H](O)[C@@H]3O)[C@@H](O)[C@H]2O)C=CC1
- H(+) (MNXM1; mnx:PROTON), H, charge 1, SMILES [H+]
- 13(1)-Oxo-Mg-protoporphyrin IX 13-monomethyl ester (MNXM90592; seedM:cpd08630), C35H30MgN4O5, charge -2, SMILES C=CC1=C(C)C2=N/C1=C\C1=C(C)C(C([O-])=CC(=O)OC)=C3/C=C4\N=C(/C=C5/C(C)=C(C=C)/C(=C/2)N5[Mg]N13)C(C)=C4CCC(=O)[O-]
- NAD(+) (MNXM8; chebi:57540), C21H26N7O14P2, charge -1, SMILES NC(=O)C1=CC=C[N+]([C@@H]2O[C@H](COP(=O)([O-])OP(=O)([O-])OC[C@H]3O[C@@H](N4C=NC5=C4N=CN=C5N)[C@H](O)[C@@H]3O)[C@@H](O)[C@H]2O)=C1
- 13(1)-Hydroxy-Mg-protoporphyrin IX 13-monomethyl ester (MNXM90591; seedM:cpd08629), C35H33MgN4O5, charge -1, SMILES C=CC1=C(C)C2=N/C1=C\C1=C(C)C(C(O)CC(=O)OC)=C3/C=C4\N=C(/C=C5/C(C)=C(C=C)/C(=C/2)N5[Mg]N13)C(C)=C4CCC(=O)[O-]

The same reaction in each source database:
- ModelSEED rxn11941: NAD + 13(1)-Hydroxy-Mg-protoporphyrin IX 13-monomethyl ester = NADH + 2 H+ + 13(1)-Oxo-Mg-protoporphyrin IX 13-monomethyl ester
